Increased, secretion of local growth factors leads to Increased, IGF-1 (mouse)
Key event relationship 1075, AOP-Wiki
Upstream event: Increased, secretion of local growth factors
Downstream event: Increased, IGF-1 (mouse)

Part of:
- PPARgamma activation leading to sarcomas in rats, mice, and hamsters (AOP 163)